Pathway figure: Ocean Acidification Affects the Response of the Coastal Coccolithophore Pleurochrysis carterae to Irradiance
Paper: Ocean Acidification Affects the Response of the Coastal Coccolithophore Pleurochrysis carterae to Irradiance. Fengxia Wu, et al. Biology (Basel). 2023 Sep;12(9):1249. PMC10525560, F5

Caption: The mechanism of OA and high irradiance acting on the physiological activities of coccolithophores. The graph is modified from studies of calcification and photosynthetic pathway analysis [,], with green lines indicating that the process is inhibited by OA and yellow indicating that the process is affected by a high irradiance.
